Pathway: agmatine biosynthesis
Organism: Solanum lycopersicum (Tomato) (Lycopersicon esculentum)

Class: Amine and polyamine biosynthesis

Sub-pathway: agmatine from L-arginine
Step 1 of 1: Arginine decarboxylase, UniProt P49726, EC 4.1.1.19
  L-arginine + H(+) = agmatine + CO2 [RHEA:17641]
  Cofactors: pyridoxal 5'-phosphate, Mg(2+)
